MNXR123791: reaction in the MetaNetX namespace

Reaction: a reduced electron-transfer flavoprotein = an oxidized electron-transfer flavoprotein + 2 e(-)
Not balanced or not checked.
Compounds:
- a reduced electron-transfer flavoprotein (MNXM2229; metacycM:ETF-Reduced), C13H13N4O2*, charge 0, SMILES [*]CN1C2=C(C=C(C)C(C)=C2)NC2=C1NC(=O)NC2=O
- an oxidized electron-transfer flavoprotein (MNXM53428; metacycM:ETF-Oxidized), C13H10N4O2*, charge -1, SMILES [*]CN1C2=CC(C)=C(C)C=C2N=C2C(=O)[N-]C(=O)N=C21
- e(-) (MNXM861; chebi:10545)

The same reaction in each source database:
- MetaCyc RXN66-548: an oxidized electron-transfer flavoprotein + 2 E- + 3 H+ => a reduced electron-transfer flavoprotein
- ModelSEED rxn42011: 3 H+ + 2 e- + ETF-Oxidized = ETF-Reduced
